Organisms with evidence: Chlamydomonas reinhardtii, Adonis aestivalis, Adonis annua, Haematococcus lacustris
Source: PlantCyc 17.0

Reactions in order:
1. β-carotene + dioxygen + 2 reduced ferredoxin [iron-sulfur] cluster + 2 H+ => β-cryptoxanthin + H2O + 2 oxidized ferredoxin [iron-sulfur] cluster (EC 1.14.99.-)
   enzyme: /β-carotene 3-hydroxylase [Haematococcus lacustris], encoded by CRTZ; inhibited by ellipticine; evidence: PMID 10524195, 11445069. Note: An E. coli transformant being able to produce β-carotene due to hosting carotenoid genes from the gram-negative bacteria Erwinia uredovora was utilized as an expression system for cDNA's isolated from cysts of Haematococcus pluvialis. A cDNA (CRTZ) was identified from a Haematococcus cyst cDNA library utilizing the β-carotene hydroxylase from Arabidopsis thaliana as screen probe. CRTZ was cloned and expressed in the genetic engineered E. coli strain and shown to encode a β-carotene 3,3'-hydroxylase catalyzing the symmetric hydroxylation of the 3- and 3'-positions of the β-ionone rings of canthaxanthin and adonirubin yielding adonirubin and 3S,3'S-astaxanthin, respectively. In addition, the CRTZ encoded β-carotene hydroxylase was able to accept all-trans-β-carotene forming β-cryptoxanthin and after further hydroxylation at the 3'-position zeaxanthin. The expression of CRTZ which occurs only in stress-induced cyst cells of Haematococcus pluvialis supports the view that the bifunctional β-carotene 3,3'-hydroxylase is involved in the making of 3S,3'S-astaxanthin. The exact mechanism of the reactions have not yet been fully elucidated but the requirement of oxygen, reduction equivalents and the complete abolishment of 3S,3'S-astaxanthin production when a cytochrome P450 specific inhibitor was used and only canthaxanthin accumulated strongly indicates the involvement of a cytochrome P450 dependent hydroxylase.
   enzyme: β carotene hydroxylase [Chlamydomonas reinhardtii], encoded by CHYB (CHLREDRAFT_164400); evidence: PMID 17932292, 15849308. Note: β carotene hydroxylase MapMan: 16.1.4 secondary metabolism.isoprenoids.carotenoids
   enzyme: β-ring hydroxylase [Arabidopsis thaliana], encoded by β-OHase 2 (AT5G52570); evidence: PMID 12782726, 11587509. Note: A second Arabidopsis thaliana β-hydroxylase shares 70% identity with the β-zeacarotene hydroxylase [multifunctional] previously identified. The gene was isolated and expressed in recombinant E. coli strains engineered to accumulate β- or ε-carotenes: in a β-carotene-accumulating background, the β-hydroxylase 2 cDNA produced 90% zeaxanthin and 6% of β-cryptoxanthin intermediate; in an ε-carotene-accumulating background (δ-carotene), the cDNA produced only small amounts (<6%) of the hydroxylated product: ε,ψ-carotene-3-ol. The enzyme was not tested for its ability to hydroxylase α-carotene, but it is hypothesized that it can perform this activity. Moreover, mutants deficient in the production of this enzyme were isolated and shown to be defective in the production of β-ring hydroxylated carotenoids. The mere depletion of one gene does not suffice to abolish the activity as a degree of genetic redundancy was observed for this activity.
   enzyme: β-ring hydroxylase [Arabidopsis thaliana], gene not recorded; located in plastid; evidence: PMID 12782726, 8798688. Note: A cDNA encoding the β-carotene hydroxylase was isolated from Arabidopsis thaliana and its function verified by functional complementation in E. coli. The enzyme specifically acted on the β-ring of the carotenoids forming β-cryptoxanthin and subsequently zeaxanthin from β-carotene. The enzyme was also shown to catalyze the hydroxylation of the monocyclic β-zeacarotene. In an ε-carotene-accumulating background (δ-carotene), the cDNA produced only small amounts of the hydroxylated product: ε,ψ-carotene-3-ol. The enzyme was not tested for its ability to hydroxylase α-carotene, but it is hypothesized that it can perform this activity. It has been suggested that the protein might form a homodimer. Moreover, mutants deficient in the production of this enzyme were isolated and shown to be defective in the production of β-ring hydroxylated carotenoids. The mere depletion of one gene does not suffice to abolish the activity as a degree of genetic redundancy was observed for this activity.
2. β-cryptoxanthin + dioxygen + 2 reduced ferredoxin [iron-sulfur] cluster + 2 H+ => zeaxanthin + H2O + 2 oxidized ferredoxin [iron-sulfur] cluster (EC 1.14.99.-)
   enzyme: β-cryptoxanthin 3'-hydroxylase [Haematococcus lacustris], encoded by CRTZ; inhibited by ellipticine; evidence: PMID 10524195, 11445069. Note: An E. coli transformant being able to produce β-carotene due to hosting carotenoid genes from the gram-negative bacteria Erwinia uredovora was utilized as an expression system for cDNA's isolated from cysts of Haematococcus pluvialis. A cDNA (CRTZ) was identified from a Haematococcus cyst cDNA library utilizing the β-carotene hydroxylase from Arabidopsis thaliana as screen probe. CRTZ was cloned and expressed in the genetic engineered E. coli strain and shown to encode a β-carotene 3,3'-hydroxylase catalyzing the symmetric hydroxylation of the 3- and 3'-positions of the β-ionone rings of canthaxanthin and adonirubin yielding adonirubin and 3S,3'S-astaxanthin, respectively. In addition, the CRTZ encoded β-carotene hydroxylase was able to accept all-trans-β-carotene forming β-cryptoxanthin and after further hydroxylation at the 3'-position zeaxanthin. The expression of CRTZ which occurs only in stress-induced cyst cells of Haematococcus pluvialis supports the view that the bifunctional β-carotene 3,3'-hydroxylase is involved in the making of 3S,3'S-astaxanthin. The exact mechanism of the reactions have not yet been fully elucidated but the requirement of oxygen, reduction equivalents and the complete abolishment of 3S,3'S-astaxanthin production when a cytochrome P450 specific inhibitor was used and only canthaxanthin accumulated strongly indicates the involvement of a cytochrome P450 dependent hydroxylase.
   enzyme: β carotene hydroxylase [Chlamydomonas reinhardtii], encoded by CHYB (CHLREDRAFT_164400); evidence: PMID 17932292, 15849308. Note: β carotene hydroxylase MapMan: 16.1.4 secondary metabolism.isoprenoids.carotenoids
   enzyme: β-ring hydroxylase [Arabidopsis thaliana], encoded by β-OHase 2 (AT5G52570); evidence: PMID 12782726, 11587509. Note: A second Arabidopsis thaliana β-hydroxylase shares 70% identity with the β-zeacarotene hydroxylase [multifunctional] previously identified. The gene was isolated and expressed in recombinant E. coli strains engineered to accumulate β- or ε-carotenes: in a β-carotene-accumulating background, the β-hydroxylase 2 cDNA produced 90% zeaxanthin and 6% of β-cryptoxanthin intermediate; in an ε-carotene-accumulating background (δ-carotene), the cDNA produced only small amounts (<6%) of the hydroxylated product: ε,ψ-carotene-3-ol. The enzyme was not tested for its ability to hydroxylase α-carotene, but it is hypothesized that it can perform this activity. Moreover, mutants deficient in the production of this enzyme were isolated and shown to be defective in the production of β-ring hydroxylated carotenoids. The mere depletion of one gene does not suffice to abolish the activity as a degree of genetic redundancy was observed for this activity.
   enzyme: β-ring hydroxylase [Arabidopsis thaliana], gene not recorded; located in plastid; evidence: PMID 12782726, 8798688. Note: A cDNA encoding the β-carotene hydroxylase was isolated from Arabidopsis thaliana and its function verified by functional complementation in E. coli. The enzyme specifically acted on the β-ring of the carotenoids forming β-cryptoxanthin and subsequently zeaxanthin from β-carotene. The enzyme was also shown to catalyze the hydroxylation of the monocyclic β-zeacarotene. In an ε-carotene-accumulating background (δ-carotene), the cDNA produced only small amounts of the hydroxylated product: ε,ψ-carotene-3-ol. The enzyme was not tested for its ability to hydroxylase α-carotene, but it is hypothesized that it can perform this activity. It has been suggested that the protein might form a homodimer. Moreover, mutants deficient in the production of this enzyme were isolated and shown to be defective in the production of β-ring hydroxylated carotenoids. The mere depletion of one gene does not suffice to abolish the activity as a degree of genetic redundancy was observed for this activity.
3. zeaxanthin + 2 dioxygen + 2 reduced two electron carrier => adonixanthin + 3 H2O + 2 oxidized electron carrier (EC 1.14.99.64)
   no enzyme is linked to this step in the database
4. adonixanthin + 2 reduced two electron carrier + 2 dioxygen => (3S,3'S)-astaxanthin + 2 oxidized electron carrier + 3 H2O (EC 1.14.99.64)
   no enzyme is linked to this step in the database
5. β-carotene + 2 reduced two electron carrier + 2 dioxygen => echinenone + 2 oxidized electron carrier + 3 H2O (EC 1.14.99.63)
   no enzyme is linked to this step in the database
6. echinenone + dioxygen + a reduced two electron carrier => 3-hydroxyechinenone + H2O + an oxidized electron carrier (EC 1.14.15.24)
   no enzyme is linked to this step in the database
7. 3-hydroxyechinenone + 2 dioxygen + 2 reduced two electron carrier => adonirubin + 3 H2O + 2 oxidized electron carrier (EC 1.14.99.63)
   no enzyme is linked to this step in the database
8. echinenone + 2 reduced two electron carrier + 2 dioxygen => canthaxanthin + 2 oxidized electron carrier + 3 H2O (EC 1.14.99.63)
   no enzyme is linked to this step in the database
   follows step 5
9. canthaxanthin + 2 reduced ferredoxin [iron-sulfur] cluster + dioxygen + 2 H+ => adonirubin + 2 oxidized ferredoxin [iron-sulfur] cluster + H2O (EC 1.14.99.-)
   enzyme: canthaxanthin 3-hydroxylase [Haematococcus lacustris], encoded by CRTZ; inhibited by ellipticine; evidence: PMID 10524195, 11445069. Note: An E. coli transformant being able to produce β-carotene due to hosting carotenoid genes from the gram-negative bacteria Erwinia uredovora was utilized as an expression system for cDNA's isolated from cysts of Haematococcus pluvialis. A cDNA (CRTZ) was identified from a Haematococcus cyst cDNA library utilizing the β-carotene hydroxylase from Arabidopsis thaliana as screen probe. CRTZ was cloned and expressed in the genetic engineered E. coli strain and shown to encode a β-carotene 3,3'-hydroxylase catalyzing the symmetric hydroxylation of the 3- and 3'-positions of the β-ionone rings of canthaxanthin and adonirubin yielding adonirubin and 3S,3'S-astaxanthin, respectively. In addition, the CRTZ encoded β-carotene hydroxylase was able to accept all-trans-β-carotene forming β-cryptoxanthin and after further hydroxylation at the 3'-position zeaxanthin. The expression of CRTZ which occurs only in stress-induced cyst cells of Haematococcus pluvialis supports the view that the bifunctional β-carotene 3,3'-hydroxylase is involved in the making of 3S,3'S-astaxanthin. The exact mechanism of the reactions have not yet been fully elucidated but the requirement of oxygen, reduction equivalents and the complete abolishment of 3S,3'S-astaxanthin production when a cytochrome P450 specific inhibitor was used and only canthaxanthin accumulated strongly indicates the involvement of a cytochrome P450 dependent hydroxylase.
   enzyme: canthaxanthin 3-hydroxylase [Adonis aestivalis], encoded by cbfd2; evidence: PMID 15659105, 21862704. Note: The enzymatic activity of a carotenoid β-ring 4-hydroxylase and β-ring 3-4 desaturase subsequently designated as carotenoid β-ring 4-dehydrogenase (CBFD) was identified in Adonis aestivalis using a visual detection screen: a β-carotene-accumulating E. coli strain was transformed with an Adonis aestivalis flower cDNA library. Orange colored colonies were selected and characterized with regard to their putative ability to form ketocarotenoids. The cDNA's of two encoding genes (cbfd1 and 2 - previously referred to as Keto 1 and 2) were isolated and used in transformed β-carotene producing E. coli strains. It could be shown that both cbfd 1 and 2 exhibited neither 4-ketolase nor 3-hydroxylase activity but a twofold 4-hydroxylase and 3,4-desaturase activity instead. The dual enzymatic activity of cbfd2 results in the formation of 3,4,3',4'-tetradehydroisozeaxanthin via the successive 4- and 4'-hydroxylation of all-trans-β-carotene yielding isocryptoxanthin and isozeaxanthin and the subsequent 3,4-desaturation producing 3,4-didehydroisozeaxanthin and 3,4,3',4'-tetradehydroisozeaxanthin, respectively. Further studies revealed that the carotenoid β-ring 4-dehydrogenase(s) encoded by cbfd1 and cbfd2 catalyzed yet another step in the astaxanthin biosynthesis (flowering plants), i.e. the 3- and 3'-hydroxylation of the β-rings, resulting in the formation of 3S,3'S-astaxanthin via adonirubin. It could be demonstrated that this enzymatic activity was only displayed on the ketonized 4- and 4'-groups, i.e. canthaxanthin and adonirubin.
   enzyme: canthaxanthin 3-hydroxylase [Adonis aestivalis], encoded by Keto1; evidence: PMID 15659105. Note: The Adonis aestivalis gene Keto1 was isolated using a visual detection screen: a β-carotene-accumulating E. colistrain was transformed with an A. aestivalis flower cDNA library; colonies displaying an orange color, as opposed to a yellow coloration, were selected on the basis of their putative ability to form ketocarotenoids. Sequence similarity analysis of Adonis Keto1 matched the gene product to plant β-carotene 3-hydroxylases such as β-zeacarotene hydroxylase [multifunctional], rather than β-carotene 4-ketolases. That being said, when the enzyme was introduced into β-carotene-E. coli strains, the enzyme did not display either 4-ketolase or 3-hydroxylase activity. Instead, it was shown to lead to the production of a variety of compounds indicating that this enzyme most likely has 4-hydroxylase and 3,4-desaturase activities. Using this assay method, the major products obtained from β-carotene were neither echinenone nor canthaxanthin. Instead a variety of 3,4-didehydro- and 4-hydroxy-β-ring intermediates were detected. None of these compounds have been detected in the flowers of Adonis (or any other plants) leading the authors of this study to speculate that the bacterial system might provide a suboptimal proxy system for the events occurring in Adonis chromoplasts. They postulated that these intermediates might be the result of an aberrant or premature release from the Adonis enzymes and might, under normal in vivo conditions be short-lived intermediates. The dual enzymatic activity of Keto1 is thought to result in the formation of enol tautomers which would spontaneously tautomerize to their keto form as is shown in the canthaxanthin biosynthesis pathway. In vivo studies of the enzyme will finally determine whether the activities demonstrated in E. coli are also valid in vitro.
10. adonirubin + 2 reduced ferredoxin [iron-sulfur] cluster + 2 H+ + dioxygen => (3S,3'S)-astaxanthin + 2 oxidized ferredoxin [iron-sulfur] cluster + H2O (EC 1.14.99.-)
   enzyme: adonirubin 3'-hydroxylase [Haematococcus lacustris], encoded by CRTZ; inhibited by ellipticine; evidence: PMID 10524195, 11445069. Note: An E. coli transformant being able to produce β-carotene due to hosting carotenoid genes from the gram-negative bacteria Erwinia uredovora was utilized as an expression system for cDNA's isolated from cysts of Haematococcus pluvialis. A cDNA (CRTZ) was identified from a Haematococcus cyst cDNA library utilizing the β-carotene hydroxylase from Arabidopsis thaliana as screen probe. CRTZ was cloned and expressed in the genetic engineered E. coli strain and shown to encode a β-carotene 3,3'-hydroxylase catalyzing the symmetric hydroxylation of the 3- and 3'-positions of the β-ionone rings of canthaxanthin and adonirubin yielding adonirubin and 3S,3'S-astaxanthin, respectively. In addition, the CRTZ encoded β-carotene hydroxylase was able to accept all-trans-β-carotene forming β-cryptoxanthin and after further hydroxylation at the 3'-position zeaxanthin. The expression of CRTZ which occurs only in stress-induced cyst cells of Haematococcus pluvialis supports the view that the bifunctional β-carotene 3,3'-hydroxylase is involved in the making of 3S,3'S-astaxanthin. The exact mechanism of the reactions have not yet been fully elucidated but the requirement of oxygen, reduction equivalents and the complete abolishment of 3S,3'S-astaxanthin production when a cytochrome P450 specific inhibitor was used and only canthaxanthin accumulated strongly indicates the involvement of a cytochrome P450 dependent hydroxylase.
   enzyme: adonirubin 3'-hydroxylase [Adonis aestivalis], encoded by cbfd2; evidence: PMID 15659105, 21862704. Note: The enzymatic activity of a carotenoid β-ring 4-hydroxylase and β-ring 3-4 desaturase subsequently designated as carotenoid β-ring 4-dehydrogenase (CBFD) was identified in Adonis aestivalis using a visual detection screen: a β-carotene-accumulating E. coli strain was transformed with an Adonis aestivalis flower cDNA library. Orange colored colonies were selected and characterized with regard to their putative ability to form ketocarotenoids. The cDNA's of two encoding genes (cbfd1 and 2 - previously referred to as Keto 1 and 2) were isolated and used in transformed β-carotene producing E. coli strains. It could be shown that both cbfd 1 and 2 exhibited neither 4-ketolase nor 3-hydroxylase activity but a twofold 4-hydroxylase and 3,4-desaturase activity instead. The dual enzymatic activity of cbfd2 results in the formation of 3,4,3',4'-tetradehydroisozeaxanthin via the successive 4- and 4'-hydroxylation of all-trans-β-carotene yielding isocryptoxanthin and isozeaxanthin and the subsequent 3,4-desaturation producing 3,4-didehydroisozeaxanthin and 3,4,3',4'-tetradehydroisozeaxanthin, respectively. Further studies revealed that the carotenoid β-ring 4-dehydrogenase(s) encoded by cbfd1 and cbfd2 catalyzed yet another step in the astaxanthin biosynthesis (flowering plants), i.e. the 3- and 3'-hydroxylation of the β-rings, resulting in the formation of 3S,3'S-astaxanthin via adonirubin. It could be demonstrated that this enzymatic activity was only displayed on the ketonized 4- and 4'-groups, i.e. canthaxanthin and adonirubin.
   enzyme: adonirubin 3'-hydroxylase [Adonis aestivalis], encoded by Keto1; evidence: PMID 15659105. Note: The Adonis aestivalis gene Keto1 was isolated using a visual detection screen: a β-carotene-accumulating E. colistrain was transformed with an A. aestivalis flower cDNA library; colonies displaying an orange color, as opposed to a yellow coloration, were selected on the basis of their putative ability to form ketocarotenoids. Sequence similarity analysis of Adonis Keto1 matched the gene product to plant β-carotene 3-hydroxylases such as β-zeacarotene hydroxylase [multifunctional], rather than β-carotene 4-ketolases. That being said, when the enzyme was introduced into β-carotene-E. coli strains, the enzyme did not display either 4-ketolase or 3-hydroxylase activity. Instead, it was shown to lead to the production of a variety of compounds indicating that this enzyme most likely has 4-hydroxylase and 3,4-desaturase activities. Using this assay method, the major products obtained from β-carotene were neither echinenone nor canthaxanthin. Instead a variety of 3,4-didehydro- and 4-hydroxy-β-ring intermediates were detected. None of these compounds have been detected in the flowers of Adonis (or any other plants) leading the authors of this study to speculate that the bacterial system might provide a suboptimal proxy system for the events occurring in Adonis chromoplasts. They postulated that these intermediates might be the result of an aberrant or premature release from the Adonis enzymes and might, under normal in vivo conditions be short-lived intermediates. The dual enzymatic activity of Keto1 is thought to result in the formation of enol tautomers which would spontaneously tautomerize to their keto form as is shown in the canthaxanthin biosynthesis pathway. In vivo studies of the enzyme will finally determine whether the activities demonstrated in E. coli are also valid in vitro.
   follows step 7

Genes (5): CRTZ, CHYB, β-OHase 2, cbfd2, Keto1

This is the pathway astaxanthin biosynthesis (bacteria, fungi, algae)

Identifier: PWY-5288
Pathway class: C40 Carotenoid Biosynthesis
Linked pathways: β-carotene -> superpathway of carotenoid biosynthesis in plants
Expected taxonomic range: Chlamydomonadales; Cyanobacteriota; Actinomycetota; Fungi; Magnoliopsida
References: PMID 15659105, 14445279, 9491309, 16431409, 8764486, 7592436, 11367579, 15269553, 16455271

Summary:
General Information: Astaxanthin (3,3'-dihydroxy-4,4'-diketo-β,β-carotene) is the red ketocarotenoid. This pigment gives the orange-red color to the flesh of wild salmon and other fish [PMID 9491309]. The pigment is ingested by the animals through their feed and accumulates in their skin, muscle, exoskeleton and gonads. In the aquatic environment, astaxanthin (AX) is produced by microalgae which are consumed by zooplankton, insects or crustaceans, to be finally ingested by fish. Farmed fish and crustaceans which do not have access to the natural sources of AX have their feed supplemented with synthetic AX. Incidentally, canthaxanthin, an intermediate ketocarotenoid in the biosynthesis AX, is also used as a synthetic supplement for the pigmentation of farmed fish although AX is usually preferred to canthaxanthin due its higher color intensity achieved at similar concentration; AX is also thought to be deposited in the muscles more efficiently (probably the result of a better absorption through the digestive tract) although this observation might be species-dependent [PMID 10554206]. In addition to its relevance as a pigment, AX has many other important functions particularly in fish reproduction. Indeed, this compound was shown to be involved in acceleration of sexual maturity, increase in fertilization and egg survival, as well as a better embryo development of fish. That being said, AX is mostly known for its antioxidant properties, which have been reported to surpass even those of β-carotene or α-tocopherol. These properties have led to the initiation of a number of pre-clinical trials aiming to test the effectiveness of AX as an anticancer drug, its prevention of cardiovascular drugs or as a booster of the immune system (for more information, please see the recent review by [PMID 16431409]). The biosynthesis of astaxanthin mainly occurs in a number of bacteria (e.g. Mycobacterium lacticola and Agrobacterium aurantiacum), fungi (e.g. Xanthophyllomyces dendrorhous) and in a few unicellular algae (e.g. Haematococcus pluvialis) [PMID 16001255, 16431409]. In plants, astaxanthin is mostly only found in the Adonis sp. where it is found to accumulate in the flowers; very few other plants produce this compound. Astaxanthin presents three stereochemical isomers: two enantiomers ((3S,3'S)-astaxanthin and 3R,3'R-astaxanthin) and a meso form (3R,3'S-astaxanthin). The 3S,3'S form is the most abundant in nature. Synthetic astaxanthin consists of a racemic mixture of all three forms. Finally, astaxanthin can be found associated to a variety of other compounds: sterified in one or both of the hydroxyl groups with fatty acids (e.g. palmitic, oleic, estearic or linoleic), bound to proteins (carotenoproteins), or lipoproteins (carotenolipoproteins). About this pathway: The conversion of β-carotene into astaxanthin occurs via a series of 3-hydroxylation and 4-ketolation. Although the pathway outline remains relatively similar from one species to the other, the nature of the enzymes catalyzing the hydroxylation and ketolation steps vary tremendously. Some species use different enzymes that are either hydroxylases or ketolases, some substrate specific, some with a broad spectrum of substrates, some hydrylases accept substrates with keto groups like the CrtZ enzymes from Erwinia uredova [PMID 8764486] or Agrobacterium aurantiacum [PMID 7592436], while the cyanobacterial hydroxylases are not able to accept echinenone and canthaxanthin as substrates [PMID 11367579]. Similarly, some cyanobacterial ketolases such as Nostoc punctiforme CrtW148 introduces 4-keto groups into the 3-hydroxylated zeaxanthin and others (N. punctiforme CrtW38) cannot [PMID 15269553]. In contrast, other species like the fungus Xanthophyllomyces dendrorhous have bifunctional enzymes [PMID 16416328, 16455271]. This pathway in plants (Adonis sp.) At the time of this review, the exact sequence of biochemical steps leading to the formation of astaxanthin in Adonis plants has not been fully elucidated. The pathway presented here shows to two branches, one with early hydroxylation on C3 and C3', the other with early addition of a keto group on C4 ad C4'. These branches transit via the intermediate production of canthaxanthin, adonirubin and adonixanthin, which are also signature ketocarotenoids of the Adonis sp.. It has however been postulated that the biosynthetic pathway might be more networked than represented on this diagram (for a complete putative metabolic route, see [PMID 15659105] and [PMID 16455271]). A peculiarity of the plant pathway lies in the mechanism of formation of the C4 keto groups. In bacteria and green algae, the addition of the carbonyl by β-carotene 4-ketolases, both in vitro and in vivo, proceeds without the release of any intermediates [PMID 8764486, 7750556, 9523693, 7733978, 7592436]. In contrast, the Adonis genes leading to the formation of the 4-keto-β-ring would proceed via a dual enzymatic 4-hydroxylation/3,4-desaturation. Indeed, the products of Adonis aestivalis Keto1 and Keto2 genes have been shown to possess both enzymatic activities which is thought to allow the formation of an enol tautomer which would spontaneously reach an equilibrium with its keto form. The latter is thought to be prevalent. This process occurs via the formation of intermediates which can be detected (see canthaxanthin biosynthesis for a detail of the mode of action of the plant enzyme).
